EC 1.3.99.38: menaquinone-9 beta-reductase (BRENDA)
Reaction: menaquinone-9 + reduced acceptor = beta-dihydromenaquinone-9 + acceptor
Class: Oxidoreductases > Acting on the CH-CH group of donors > With unknown physiological acceptors
Synonyms: MenJ, MSMEG1132, Rv0561c
MetaCyc pathways: beta-dihydromenaquinone-9 biosynthesis

Protein in Mycobacterium tuberculosis: menJ (P9WNY9) [Upadhyay 2015]
Substrates and products in Mycobacterium tuberculosis: menaquinone-9 + reduced acceptor -> beta-dihydromenaquinone-9 + acceptor (product: beta dihaydromenaquinone-9 i.e. menaquinone with 9 isoprene units in the side chain, with the one in the second (beta) position saturated) [Upadhyay 2015]
Cofactors in Mycobacterium tuberculosis: FAD [Upadhyay 2015]
Variants in Mycobacterium tuberculosis: J774A (the mutant is capable of infecting host cell but incapable of surviving in the macrophage) [Upadhyay 2015]
Cloning in Mycobacterium tuberculosis: expressed in Escherichia coli BL21 [Upadhyay 2015]
Application in Mycobacterium tuberculosis: pharmacology (menaquinone synthesis may be a drug target in Mycobacterium tuberculosis) [Upadhyay 2015]
Names used in Mycobacterium tuberculosis: MenJ [Upadhyay 2015]; Rv0561c (locus name) [Upadhyay 2015]

Protein in Mycolicibacterium smegmatis: menJ (A0QRI8) [Upadhyay 2015]
Substrates and products in Mycolicibacterium smegmatis: menaquinone-9 + reduced acceptor -> beta-dihydromenaquinone-9 + acceptor (product: beta dihaydromenaquinone-9 i.e. menaquinone with 9 isoprene units in the side chain, with the one in the second (beta) position saturated) [Upadhyay 2015]
Cofactors in Mycolicibacterium smegmatis: FAD [Upadhyay 2015]
Cloning in Mycolicibacterium smegmatis: expressed in Escherichia coli BL21 [Upadhyay 2015]
Application in Mycolicibacterium smegmatis: pharmacology (menaquinone synthesis may be a drug target in Mycobacteria) [Upadhyay 2015]
Names used in Mycolicibacterium smegmatis: MenJ [Upadhyay 2015]; MSMEG1132 (locus name) [Upadhyay 2015]

Protein in Mycobacterium tuberculosis H37Rv: menJ (P9WNY9) [Upadhyay 2015]
Substrates and products in Mycobacterium tuberculosis H37Rv: menaquinone-9 + reduced acceptor -> beta-dihydromenaquinone-9 + acceptor (product: beta dihaydromenaquinone-9 i.e. menaquinone with 9 isoprene units in the side chain, with the one in the second (beta) position saturated) [Upadhyay 2015]

Protein in Mycolicibacterium smegmatis ATCC 700084: menJ (A0QRI8) [Upadhyay 2015]
Substrates and products in Mycolicibacterium smegmatis ATCC 700084: menaquinone-9 + reduced acceptor -> beta-dihydromenaquinone-9 + acceptor (product: beta dihaydromenaquinone-9 i.e. menaquinone with 9 isoprene units in the side chain, with the one in the second (beta) position saturated) [Upadhyay 2015]

References:
[Upadhyay 2015] Upadhyay, A.; Fontes, F.L.; Gonzalez-Juarrero, M.; McNeil, M.R.; Crans, D.C.; Jackson, M.; Crick, D.C. Partial saturation of menaquinone in Mycobacterium tuberculosis: function and essentiality of a novel reductase, MenJ (2015), ACS Cent. Sci., 1, 292-302.